# glycerol-3-phosphate dehydrogenase
EC 1.1.5.3
Class: Oxidoreductases > Acting on the CH-OH group of donors > With a quinone or similar compound as acceptor
Systematic name: sn-glycerol 3-phosphate:quinone oxidoreductase
Also called: alpha-glycerophosphate dehydrogenase; alpha-glycerophosphate dehydrogenase (acceptor); anaerobic glycerol-3-phosphate dehydrogenase; DL-glycerol 3-phosphate oxidase (misleading); FAD-dependent glycerol-3-phosphate dehydrogenase; FAD-dependent sn-glycerol-3-phosphate dehydrogenase; FAD-GPDH; FAD-linked glycerol 3-phosphate dehydrogenase; FAD-linked L-glycerol-3-phosphate dehydrogenase; flavin-linked glycerol-3-phosphate dehydrogenase; flavoprotein-linked L-glycerol 3-phosphate dehydrogenase; glycerol 3-phosphate cytochrome c reductase (misleading); glycerol phosphate dehydrogenase; glycerol phosphate dehydrogenase (acceptor); glycerol phosphate dehydrogenase (FAD); glycerol-3-phosphate CoQ reductase; glycerol-3-phosphate dehydrogenase (flavin-linked); glycerol-3-phosphate:CoQ reductase; glycerophosphate dehydrogenase; L-3-glycerophosphate-ubiquinone oxidoreductase; L-glycerol-3-phosphate dehydrogenase (ambiguous); L-glycerophosphate dehydrogenase; mGPD; mitochondrial glycerol phosphate dehydrogenase; NAD+-independent glycerol phosphate dehydrogenase; pyridine nucleotide-independent L-glycerol 3-phosphate dehydrogenase; sn-glycerol 3-phosphate oxidase (misleading); sn-glycerol-3-phosphate dehydrogenase; sn-glycerol-3-phosphate:(acceptor) 2-oxidoreductase; sn-glycerol-3-phosphate:acceptor 2-oxidoreductase

Reaction
sn-glycerol 3-phosphate + a quinone = glycerone phosphate + a quinol

Reactions in KEGG
sn-Glycerol 3-phosphate + FAD <=> Glycerone phosphate + FADH2 (R00848)
sn-Glycerol 3-phosphate + Quinone <=> Glycerone phosphate + Hydroquinone (R00849)
sn-Glycerol 3-phosphate + Ubiquinone <=> Glycerone phosphate + Ubiquinol (R08657)

Substrates
sn-glycerol 3-phosphate; quinone

Products
glycerone phosphate; quinol

Pathways
Glycerophospholipid metabolism (map00564)
Metabolic pathways (map01100)
Biosynthesis of secondary metabolites (map01110)

Comment
This flavin-dependent dehydrogenase is an essential membrane enzyme, functioning at the central junction of glycolysis, respiration and phospholipid biosynthesis. In bacteria, the enzyme is localized to the cytoplasmic membrane [6], while in eukaryotes it is tightly bound to the outer surface of the inner mitochondrial membrane [2]. In eukaryotes, this enzyme, together with the cytosolic enzyme EC 1.1.1.8, glycerol-3-phosphate dehydrogenase (NAD+), forms the glycerol-3-phosphate shuttle by which NADH produced in the cytosol, primarily from glycolysis, can be reoxidized to NAD+ by the mitochondrial electron-transport chain [3]. This shuttle plays a critical role in transferring reducing equivalents from cytosolic NADH into the mitochondrial matrix [7,8]. Insect flight muscle uses only CoQ10 as the physiological quinone whereas hamster and rat mitochondria use mainly CoQ9 [4]. The enzyme is activated by calcium [3].

Orthologs
glycerol-3-phosphate dehydrogenase subunit B (glpB, K00112): E. coli glpB
glycerol-3-phosphate dehydrogenase (glpA, glpD, K00111): human GPD2; budding yeast GUT2; Arabidopsis SDP6; E. coli glpA, glpD

History
EC 1.1.5.3 created 1961 as EC 1.1.2.1, transferred 1965 to EC 1.1.99.5, transferred 2009 to EC 1.1.5.3

References
RINGLER RL. Studies on the mitochondrial alpha-glycerophosphate dehydrogenase. II. Extraction and partial purification of the dehydrogenase from pig brain. J Biol Chem 236:1192-8 (1961) PMID:13741763
Schryvers A et al. Chemical and functional properties of the native and reconstituted forms of the membrane-bound, aerobic glycerol-3-phosphate dehydrogenase of Escherichia coli. J Biol Chem 253:783-8 (1978) PMID:340460
MacDonald MJ and Brown LJ. Calcium activation of mitochondrial glycerol phosphate dehydrogenase restudied. Arch Biochem Biophys 326:79-84 (1996) PMID:8579375
Rauchova H et al. Steady-state kinetics of reduction of coenzyme Q analogs by glycerol-3-phosphate dehydrogenase in brown adipose tissue mitochondria. Arch Biochem Biophys 344:235-41 (1997) PMID:9244403
Shen W et al. Identification of a mitochondrial glycerol-3-phosphate dehydrogenase from Arabidopsis thaliana: evidence for a mitochondrial glycerol-3-phosphate shuttle in plants. FEBS Lett 536:92-6 (2003) PMID:12586344
Walz AC et al. Aerobic sn-glycerol-3-phosphate dehydrogenase from Escherichia coli binds to the cytoplasmic membrane through an amphipathic alpha-helix. Biochem J 365:471-9 (2002) PMID:11955283
Ansell R et al. The two isoenzymes for yeast NAD+-dependent glycerol 3-phosphate dehydrogenase encoded by GPD1 and GPD2 have distinct roles in osmoadaptation and redox regulation. EMBO J 16:2179-87 (1997) PMID:9171333
Larsson C et al. The importance of the glycerol 3-phosphate shuttle during aerobic growth of Saccharomyces cerevisiae. PMID:9559543
